Enzyme: 4-methyloxaloacetate esterase
EC 3.1.1.44
Class: Hydrolases > Acting on ester bonds > Carboxylic-ester hydrolases
Systematic name: oxaloacetate-4-methyl-ester oxaloacetohydrolase

[Reaction]
- oxaloacetate 4-methyl ester + H2O = oxaloacetate + methanol

[Reactions in KEGG]
- Oxaloacetate 4-methyl ester + H2O <=> Oxaloacetate + Methanol (R01144)

[Substrates]
- oxaloacetate 4-methyl ester; H2O

[Products]
- oxaloacetate; methanol

[History]
- EC 3.1.1.44 created 1983

[References]
- Donnelly MI and Dagley S. Production of methanol from aromatic acids by Pseudomonas putida. J Bacteriol 142:916-24 (1980) PMID:7380811
